A KEGG ortholog group

## Reactions catalysed
  L-Tryptophan + 2-Oxoglutarate <=> Indolepyruvate + L-Glutamate (R00684)
  5-Hydroxy-L-tryptophan + 2-Oxoglutarate <=> 5-Hydroxyindolepyruvate + L-Glutamate (R02700)

## Pathways
  Tryptophan metabolism (map00380)
  Metabolic pathways (map01100)

## Functional classification
  KEGG Orthology (KO) > Brite Hierarchies > Protein families: metabolism > Amino acid related enzymes
  Enzymes > 2. Transferases > 2.6  Transferring nitrogenous groups > 2.6.1  Transaminases > 2.6.1.27  tryptophan transaminase
  Amino acid related enzymes > Aminotransferase (transaminase) > Class I

Name of this ortholog: tryptophan aminotransferase
KEGG ortholog K14265
Symbol: Tam1
EC: 2.6.1.27

## References
  Balibar CJ et al. Terrequinone A biosynthesis through L-tryptophan oxidation, dimerization and bisprenylation. Nat Chem Biol 3:584-92 (2007) PMID:17704773
  Zuther K et al. The tryptophan aminotransferase Tam1 catalyses the single biosynthetic step for tryptophan-dependent pigment synthesis in Ustilago maydis. Mol Microbiol 68:152-72 (2008) PMID:18312268
